Reaction: Celloheptaose + H2O <=> Cellohexaose + D-Glucose
KEGG reaction R06108

[Equation]
Celloheptaose + H2O <=> Cellohexaose + D-Glucose

[Compounds]
- H2O (C00001, H2O)
- D-Glucose (C00031, C6H12O6)

[Enzymes]
- glucan 1,4-beta-glucosidase (EC 3.2.1.74)

[Comment]
- Same as: R05141
